MNXR100909: B-ketoacyl synthetase (Iso-C17:0)

Reaction: 6 malonyl-CoA (MNXM1106093) + 3-methylbutanoyl-CoA (MNXM1363975) + 12 NADPH (MNXM738702) = 6 CO2 (MNXM13) + Fatty acid (Iso-C17:0) (MNXM163384) + 12 NADP(+) (MNXM5) + 7 CoA (MNXM727276) + 5 H2O (WATER)
Not balanced or not checked.
Compounds:
- malonyl-CoA (MNXM1106093; chebi:57384), C24H33N7O19P3S, charge -5, SMILES CC(C)(COP(=O)([O-])OP(=O)([O-])OC[C@H]1O[C@@H](N2C=NC3=C2N=CN=C3N)[C@H](O)[C@@H]1OP(=O)([O-])[O-])[C@@H](O)C(=O)NCCC(=O)NCCSC(=O)CC(=O)[O-]
- 3-methylbutanoyl-CoA (MNXM1363975; chebi:57345), C26H40N7O17P3S, charge -4, SMILES CC(C)CC(=O)SCCNC(=O)CCNC(=O)[C@H](O)C(C)(C)COP(=O)([O-])OP(=O)([O-])OC[C@H]1O[C@@H](N2C=NC3=C2N=CN=C3N)[C@H](O)[C@@H]1OP(=O)([O-])[O-]
- NADPH (MNXM738702; chebi:57783), C21H26N7O17P3, charge -4, SMILES NC(=O)C1=CN([C@@H]2O[C@H](COP(=O)([O-])OP(=O)([O-])OC[C@H]3O[C@@H](N4C=NC5=C4N=CN=C5N)[C@H](OP(=O)([O-])[O-])[C@@H]3O)[C@@H](O)[C@H]2O)C=CC1
- CO2 (MNXM13; chebi:16526), CO2, charge 0, SMILES O=C=O
- Fatty acid (Iso-C17:0) (MNXM163384; biggM:fa11)
- NADP(+) (MNXM5; chebi:58349), C21H25N7O17P3, charge -3, SMILES NC(=O)C1=CC=C[N+]([C@@H]2O[C@H](COP(=O)([O-])OP(=O)([O-])OC[C@H]3O[C@@H](N4C=NC5=C4N=CN=C5N)[C@H](OP(=O)([O-])[O-])[C@@H]3O)[C@@H](O)[C@H]2O)=C1
- CoA (MNXM727276; chebi:57287), C21H32N7O16P3S, charge -4, SMILES CC(C)(COP(=O)([O-])OP(=O)([O-])OC[C@H]1O[C@@H](N2C=NC3=C2N=CN=C3N)[C@H](O)[C@@H]1OP(=O)([O-])[O-])[C@@H](O)C(=O)NCCC(=O)NCCS
- H2O (WATER; mnx:WATER), H2O, charge 0, SMILES [H]O[H]
EC numbers: 2.3.1.41 (beta-ketoacyl-[acyl-carrier-protein] synthase I)

The same reaction in each source database:
- BiGG KAS11 (B-ketoacyl synthetase (Iso-C17:0)): 6 CO2 CO2 + 7 Coenzyme A + 5 H2O H2O + 12 Nicotinamide adenine dinucleotide phosphate + Fatty acid (Iso-C17:0) = 17 H+ + 6 Malonyl CoA C24H33N7O19P3S + 12 Nicotinamide adenine dinucleotide phosphate - reduced + Isovaleryl-CoA
